Pathway figure: Possible Signaling Pathway that Mediates FSH-Induced Meiotic Resumption of Mouse OocytesAfter binding with its membrane-integrated receptor in cumulus cells, FSH uses PKAII as a downstream mediator after a transient increase of cAMP
Paper: 3′,5′-Cyclic Adenosine Monophosphate Response Element Binding Protein Up-Regulated Cytochrome P450 Lanosterol 14α-Demethylase Expression Involved in Follicle-Stimulating Hormone-Induced Mouse Oocyte Maturation. Gang Ning, et al. Mol Endocrinol.  July 1, 2008;22(7):1682-1694. PMC5419442, F9
Possible Homo sapiens genes, matched automatically to the figure's text: FSHR, EGFR, CAT, AR
Possible Mus musculus genes, matched automatically to the figure's text: Fshr, Egfr, Cat, Cyp51, Ar

Caption: A Possible Signaling Pathway that Mediates FSH-Induced Meiotic Resumption of Mouse OocytesAfter binding with its membrane-integrated receptor in cumulus cells, FSH uses PKAII as a downstream mediator after a transient increase of cAMP. PKAII leads to AR and CYP51 expression with the mediation of CREB. CYP51 probably participates in the regulation of MAPK activation by mediating downstream steroidogenesis during oocyte maturation. In addition, CYP51 activity may be involved in EGF-induced MAPK phosphorylation and oocyte meiotic resumption. cat, Catalytic unit; CBP, CREB-binding protein; FSHR, FSH receptor.
